MIPS2, myo-inositol-1-phosphate synthase 2 (Arabidopsis thaliana)

Lipid-related gene in the LIPID MAPS Proteome Database (LMP010506). Gene ID 816757. UniProt Q38862, F4IIN3.

Synonyms: ATIPS2; ATMIPS1; ATMIPS2; INOSITOL 3-PHOSPHATE SYNTHASE 2; MIPS1; MIPS2; myo-inositol-1-phosphate synthase 1; myo-inositol-1-phosphate synthase 2; MYO-INOSITOL-1-PHOSTPATE SYNTHASE 1; MYO-INOSITOL-1-PHOSTPATE SYNTHASE 2
Summary: ** Referred to as MIPS1 in Mitsuhashi et al 2008. Myo-inositol-1-phosphate synthase isoform 2. Expressed in leaf, root and silique. Immunolocalization experiments with an antibody recognizing MIPS1, MIPS2, and MIPS3 showed endosperm localization.
GO function: inositol-3-phosphate synthase activity (IEA)
GO process: inositol biosynthetic process (IEA); phospholipid biosynthetic process (IEA)
Domains: Myo-inositol-1-phosphate synthase; Myo-inositol-1-phosphate synthase, GAPDH-like; NAD(P)-binding domain